diphenolic acid
Mus musculus, Comparative Toxicogenomics Database, MeSH C000622346

Interactions in context:
- diphenolic acid binds to and results in increased activity of NR1I2 protein (PMID 33049310)
